Curated chemical-gene interactions, Comparative Toxicogenomics Database
Organism: Trematomus bernacchii

The compound results in increased activity of protein:
- CAT (PMID 16117125)

Interactions in context:
- [the compound co-treated with Tetrachlorodibenzodioxin] results in increased activity of CAT protein (PMID 16117125)
- the compound inhibits the reaction [Tetrachlorodibenzodioxin results in increased expression of CYP1A1 protein] (PMID 16117125)

Effects on cell and tissue processes:
- [the compound co-treated with Tetrachlorodibenzodioxin] results in increased glutathione biosynthetic process, in Liver (PMID 16117125)
- the compound results in increased glutathione biosynthetic process, in Liver (PMID 16117125)
- [the compound co-treated with Tetrachlorodibenzodioxin] results in increased glutathione peroxidase activity, in Liver (PMID 16117125)
- the compound results in increased glutathione peroxidase activity, in Liver (PMID 16117125)
- [the compound co-treated with Tetrachlorodibenzodioxin] results in increased glutathione transferase activity, in Liver (PMID 16117125)
- the compound results in increased glutathione transferase activity, in Liver (PMID 16117125)

Compound: Cadmium (MeSH D002104)
